Caption: Proposed mechanism for quercetin action against hepatic steatosis in obese mice. Excess intake of nutrients, including overloaded FFAs in obese conditions, increases ROS production in the liver; the latter results from lipid peroxidation and cause mitochondrial damage. The mitochondrial damage in turn leads to a decrease of mitochondrial oxidative capacity, including β-oxidation and ATP production, resulting in triglyceride accumulation in the liver. Quercetin limits hepatic lipid accumulation by enhancing hepatic mitochondrial oxidative metabolic capacity. Quercetin increases the induction of HO-1 and its byproduct CO by the upregulated transcriptional regulator Nrf-2. CO, enhances the nuclear translocation of Nrf-1 and PGC-1α, and activates Tfam expression, all of which augments mitochondrial biogenesis. This leads to reduction of FFA-induced lipid peroxidation, mitochondrial damage and hepatic triglyceride accumulation by increasing mitochondrial oxidative capacity. The effects of quercetin on the induction of HO-1 were completely disrupted in HO-1 inhibitor and/or Nrf-2 deficiency, indicating that one of the mechanisms by which quercetin enhances mitochondrial oxidative metabolism is associated with HO-1 induction through Nrf-2 pathway
Paper: Quercetin reduces obesity-induced hepatosteatosis by enhancing mitochondrial oxidative metabolism via heme oxygenase-1. Chu-Sook Kim, et al. Nutr Metab (Lond). 2015;12:33. PMC4595266, F5
Pathway figure: Proposed mechanism for quercetin action against hepatic steatosis in obese mice
